ICD-11 International Classification of Diseases (part 8 of 21)
KEGG BRITE hierarchy br08411

11 Diseases of the circulatory system:
      BD53.4Y Cholesterol atheroembolism to other specified sites
      BD53.4Z Cholesterol atheroembolism to unspecified site
    BD53.Y Other specified secondary disorders of arteries or arterioles
    BD53.Z Secondary disorders of arteries or arterioles, unspecified
  BD54 Diabetic foot ulcer
  BD55 Asymptomatic stenosis of intracranial or extracranial artery
  BD56 Asymptomatic occlusion of intracranial or extracranial artery
  BD5Y Other specified diseases of arteries or arterioles
  BD5Z Diseases of arteries or arterioles, unspecified
Diseases of veins
  BD70 Superficial thrombophlebitis
    BD70.0 Superficial thrombophlebitis of lower limbs
    BD70.1 Superficial thrombophlebitis of upper limbs
    BD70.2 Thrombophlebitis migrans
    BD70.3 Mondor disease
    BD70.Y Other specified superficial thrombophlebitis
    BD70.Z Superficial thrombophlebitis, unspecified
  BD71 Deep vein thrombosis
    BD71.0 Upper limb deep vein thrombosis
    BD71.1 Vena caval thrombosis
    BD71.2 Renal vein thrombosis
    BD71.3 Iliac vein thrombosis
    BD71.4 Lower limb deep vein thrombosis
    BD71.Y Other specified deep vein thrombosis
  BD72 Venous thromboembolism
  BD73 Acquired systemic vein abnormality
    BD73.0 Acquired inferior caval vein abnormality
    BD73.1 Acquired superior caval vein abnormality
    BD73.2 Systemic vein obstruction
      BD73.20 Obstruction of peripheral vein
      BD73.21 Obstruction of visceral vein
      BD73.2Y Other specified systemic vein obstruction
      BD73.2Z Systemic vein obstruction, unspecified
    BD73.3 Acquired coronary sinus abnormality
    BD73.Y Other specified acquired systemic vein abnormality
    BD73.Z Acquired systemic vein abnormality, unspecified
  BD74 Chronic peripheral venous insufficiency of lower extremities
    BD74.0 Uncomplicated lower limb venous hypertension
    BD74.1 Lower limb varicose veins
      BD74.10 Varicose veins with great saphenous reflux
      BD74.11 Varicose veins with small saphenous reflux
      BD74.12 Varicose veins with non-truncal reflux
      BD74.1Z Lower limb varicose veins, not further specified
    BD74.2 Lipodermatosclerosis
    BD74.3 Venous leg ulcer
      BD74.30 Primary venous leg ulcer
      BD74.31 Recurrent venous leg ulcer
      BD74.32 Healed venous leg ulcer
      BD74.3Z Venous leg ulcer, unspecified
    BD74.Z Chronic peripheral venous insufficiency of lower extremities, unspecified
  BD75 Venous varicosities of sites other than lower extremity
    BD75.0 Sublingual varices
    BD75.1 Scrotal varices
    BD75.2 Vulval varices
    BD75.3 Pelvic varices
    BD75.Y Venous varicosities of other specified sites
    BD75.Z Venous varicosities of unspecified site
  BD7Y Other specified diseases of veins
  BD7Z Diseases of veins, unspecified
Disorders of lymphatic vessels or lymph nodes
  BD90 Lymphadenitis
    BD90.0 Acute lymphadenitis
    BD90.1 Nonspecific mesenteric lymphadenitis
    BD90.2 Chronic lymphadenitis
      BD90.20 Chronic cervical lymphadenitis
      BD90.21 Chronic axillary lymphadenitis
      BD90.22 Chronic inguinal lymphadenitis
      BD90.2Y Other specified chronic lymphadenitis
      BD90.2Z Chronic lymphadenitis, unspecified
    BD90.Y Other specified lymphadenitis
    BD90.Z Lymphadenitis, unspecified
  BD91 Lymphangitis
  BD92 Lymphangiectasia
    BD92.0 Intestinal lymphangiectasia
    BD92.1 Cutaneous lymphangiectasia
    BD92.Z Lymphangiectasia, unspecified
  BD93 Lymphoedema
    BD93.0 Primary lymphoedema
    BD93.1 Secondary lymphoedema
      BD93.10 Lymphoedema due to venous insufficiency
      BD93.11 Lymphoedema due to dependency and immobility
      BD93.12 Lymphoedema due to obesity
      BD93.13 Lymphoedema due to lymphatic filariasis
      BD93.14 Lymphoedema due to podoconiosis
      BD93.15 Lymphoedema due to malignant infiltration
      BD93.1Y Lymphoedema secondary to other specified cause
      BD93.1Z Secondary lymphoedema, unspecified
    BD93.Y Other specified forms of lymphoedema
    BD93.Z Lymphoedema, unspecified
  BD9Y Other specified disorders of lymphatic vessels or lymph nodes
  BD9Z Disorders of lymphatic vessels or lymph nodes, unspecified
Postprocedural disorders of circulatory system
  BE10 Postcardiotomy syndrome
  BE11 Other functional disturbances following cardiac surgery
  BE12 Postprocedural valve disorders
    BE12.0 Postprocedural mitral valve stenosis
    BE12.1 Postprocedural mitral valve insufficiency
    BE12.2 Postprocedural aortic valve stenosis
    BE12.3 Postprocedural aortic valve insufficiency
    BE12.4 Postprocedural tricuspid valve stenosis
    BE12.5 Postprocedural tricuspid valve insufficiency
    BE12.6 Postprocedural pulmonary valve stenosis
    BE12.7 Postprocedural pulmonary valve insufficiency
  BE13 Postprocedural true or false aortic aneurysm
  BE14 Postprocedural disorder of circulatory system following repair of congenital heart or great vessel anomaly
    BE14.4 Acquired abnormality of the neopulmonary valve
      BE14.40 Neopulmonary valve stenosis
      BE14.41 Neopulmonary valve regurgitation
    BE14.5 Postprocedural right-sided atrioventricular valvar abnormality in double-inlet ventricle
    BE14.6 Postprocedural left-sided atrioventricular valvar abnormality in double-inlet ventricle
    BE14.7 Postprocedural common atrioventricular valvar abnormality in double-inlet ventricle
    BE14.8 Postprocedural ventricular septal defect disorder
    BE14.9 Postprocedural aortic disorder related to congenital heart anomaly
    BE14.A Postprocedural arterial duct disorder
    BE14.B Postprocedural disorder following cardiovascular conduit or shunt procedure
  BE15 Postprocedural pulmonary arterial tree disorder
    BE15.0 Postprocedural pulmonary trunk stenosis
    BE15.1 Postprocedural right pulmonary artery stenosis
  BE16 Postprocedural pulmonary venous disorder
  BE17 Postprocedural residual or recurrent interatrial communication
  BE19 Postprocedural ventricular abnormality
  BE1A Cardiac transplant associated coronary allograft vasculopathy
  BE1B Lymphoedema due to surgery or radiotherapy
    BE1B.0 Postmastectomy lymphoedema syndrome
    BE1B.1 Lymphoedema due to other medical or surgical procedures
  BE1C Inferior caval vein obstruction due to foreign body
  BE1D Superior caval vein obstruction due to foreign body
  BE1E Postprocedural right atrial complication
    BE1E.0 Postprocedural right atrial perforation
    BE1E.1 Right atrial erosion due to implanted device
  BE1F Postprocedural left atrial complication
    BE1F.0 Postprocedural left atrial perforation
    BE1F.1 Left atrial erosion due to implanted device
BE20 Embolism, so stated
BE21 Thromboembolism, so stated
BE2Y Other specified diseases of the circulatory system
BE2Z Diseases of the circulatory system, unspecified

12 Diseases of the respiratory system:
Upper respiratory tract disorders
  CA00 Acute nasopharyngitis
  CA01 Acute sinusitis
  CA02 Acute pharyngitis
    CA02.0 Acute bacterial pharyngitis
    CA02.1 Acute viral pharyngitis
      CA02.10 Pharyngitis due to Adenovirus
      CA02.1Y Other specified acute viral pharyngitis
      CA02.1Z Acute viral pharyngitis, unspecified
    CA02.Y Other specified acute pharyngitis
    CA02.Z Acute pharyngitis, unspecified
  CA03 Acute tonsillitis
    CA03.0 Streptococcal tonsillitis
    CA03.Y Other specified acute tonsillitis
    CA03.Z Acute tonsillitis, unspecified
  CA04 Acute laryngopharyngitis
  CA05 Acute laryngitis or tracheitis
    CA05.0 Acute laryngitis
    CA05.1 Acute tracheitis
    CA05.2 Acute laryngotracheitis
  CA06 Acute obstructive laryngitis or epiglottitis
    CA06.0 Acute obstructive laryngitis
    CA06.1 Acute epiglottitis
    CA06.Z Acute obstructive laryngitis or epiglottitis, unspecified
  CA07 Acute upper respiratory infections of multiple and unspecified sites
    CA07.0 Acute upper respiratory infection, site unspecified
    CA07.1 Acute upper respiratory infections of multiple sites
  CA08 Vasomotor or allergic rhinitis
    CA08.0 Allergic rhinitis
      CA08.00 Allergic rhinitis due to pollen
      CA08.01 Allergic rhinitis due to other seasonal allergens
      CA08.02 Allergic rhinitis due to house dust mite
      CA08.03 Other allergic rhinitis
      CA08.0Z Allergic rhinitis, unspecified
    CA08.1 Non-allergic rhinitis
      CA08.10 Non-allergic rhinitis with eosinophils
      CA08.1Y Other specified non-allergic rhinitis
      CA08.1Z Non-allergic rhinitis, unspecified
    CA08.2 Mixed rhinitis
    CA08.3 Vasomotor rhinitis
  CA09 Chronic rhinitis, nasopharyngitis or pharyngitis
    CA09.0 Chronic rhinitis
    CA09.1 Chronic nasopharyngitis
    CA09.2 Chronic pharyngitis
  CA0A Chronic rhinosinusitis
    CA0A.0 Samter syndrome
    CA0A.Y Other specified chronic rhinosinusitis
    CA0A.Z Chronic rhinosinusitis, unspecified
  CA0B Silent sinus syndrome
  CA0C Cyst or mucocele of nose or nasal sinus
  CA0D Deviated nasal septum
  CA0E Hypertrophy of nasal turbinates
  CA0F Chronic diseases of tonsils or adenoids
    CA0F.0 Hypertrophy of tonsils
    CA0F.1 Hypertrophy of adenoids
    CA0F.3 Hypertrophy of tonsils with hypertrophy of adenoids
    CA0F.Y Other specified chronic diseases of tonsils or adenoids
    CA0F.Z Chronic diseases of tonsils or adenoids, unspecified
  CA0G Chronic laryngitis or laryngotracheitis
  CA0H Diseases of vocal cords or larynx, not elsewhere classified
    CA0H.0 Paralysis of vocal cords or larynx
    CA0H.1 Polyp of vocal cord or larynx
    CA0H.2 Nodules of vocal cords
    CA0H.3 Oedema of larynx
    CA0H.4 Laryngeal spasm
    CA0H.5 Stenosis of larynx
    CA0H.Y Other specified diseases of vocal cords or larynx, not elsewhere classified
    CA0H.Z Diseases of vocal cords or larynx, not elsewhere classified, unspecified
  CA0J Nasal polyp
    CA0J.0 Polypoid sinus degeneration
    CA0J.Y Other specified nasal polyp
    CA0J.Z Nasal polyp, unspecified
  CA0K Abscess of upper respiratory tract
    CA0K.0 Retropharyngeal or parapharyngeal abscess
    CA0K.1 Peritonsillar abscess
    CA0K.Y Other specified abscess of upper respiratory tract
    CA0K.Z Abscess of upper respiratory tract, unspecified
  CA0Y Other specified upper respiratory tract disorders
  CA0Z Upper respiratory tract disorders, unspecified
Certain lower respiratory tract diseases
  CA20 Bronchitis
    CA20.0 Acute noninfectious bronchitis
    CA20.1 Chronic bronchitis
      CA20.10 Simple chronic bronchitis
      CA20.11 Mucopurulent chronic bronchitis
      CA20.12 Mixed simple and mucopurulent chronic bronchitis
      CA20.13 Protracted bacterial bronchitis
      CA20.1Y Other specified chronic bronchitis
      CA20.1Z Chronic bronchitis, unspecified
    CA20.Y Other specified bronchitis
    CA20.Z Bronchitis, unspecified
  CA21 Emphysema
    CA21.0 MacLeod syndrome
    CA21.1 Panlobular emphysema
    CA21.2 Centrilobular emphysema
    CA21.Y Other specified emphysema
    CA21.Z Emphysema, unspecified
  CA22 Chronic obstructive pulmonary disease
    CA22.0 Chronic obstructive pulmonary disease with acute exacerbation, unspecified
    CA22.1 Certain specified chronic obstructive pulmonary disease
    CA22.Z Chronic obstructive pulmonary disease, unspecified
  CA23 Asthma
    CA23.0 Allergic asthma
      CA23.00 Allergic asthma with exacerbation
      CA23.01 Allergic asthma with status asthmaticus
      CA23.02 Allergic asthma, uncomplicated
    CA23.1 Non-allergic asthma
      CA23.10 Non-allergic asthma with exacerbation
      CA23.11 Non-allergic asthma with status asthmaticus
      CA23.12 Non-allergic asthma, uncomplicated
    CA23.2 Other specified forms of asthma or bronchospasm
      CA23.20 Aspirin-induced asthma
      CA23.21 Exercise-induced bronchospasm
      CA23.22 Cough variant asthma
    CA23.3 Unspecified asthma
      CA23.30 Unspecified asthma with exacerbation
      CA23.31 Unspecified asthma with status asthmaticus
      CA23.32 Unspecified asthma, uncomplicated
  CA24 Bronchiectasis
  CA25 Cystic fibrosis
    CA25.0 Classical cystic fibrosis
    CA25.1 Atypical cystic fibrosis
    CA25.2 Subclinical cystic fibrosis
    CA25.Z Cystic fibrosis, unspecified
  CA26 Chronic bronchiolitis
    CA26.0 Chronic obliterative bronchiolitis
    CA26.1 Diffuse panbronchiolitis
    CA26.Y Other specified chronic bronchiolitis
    CA26.Z Chronic bronchiolitis, unspecified
  CA27 Tracheobronchitis
    CA27.0 Tracheobronchopathia osteochondroplastica
    CA27.1 Tracheobronchomegaly
    CA27.Y Other specified tracheobronchitis
    CA27.Z Tracheobronchitis, unspecified
  CA2Y Other specified lower respiratory tract disease
  CA2Z Lower respiratory tract disease, unspecified
Lung infections
  CA40 Pneumonia
    CA40.0 Bacterial pneumonia
      CA40.00 Pneumonia due to Chlamydophila pneumoniae
      CA40.01 Pneumonia due to Escherichia coli
      CA40.02 Pneumonia due to Haemophilus influenzae
      CA40.03 Pneumonia due to Klebsiella pneumoniae
      CA40.04 Pneumonia due to Mycoplasma pneumoniae
      CA40.05 Pneumonia due to Pseudomonas aeruginosa
      CA40.06 Pneumonia due to Staphylococcus
      CA40.07 Pneumonia due to Streptococcus pneumoniae
      CA40.08 Pneumonia due to beta-haemolytic Streptococcus
      CA40.0Y Pneumonia due to other specified bacteria
      CA40.0Z Bacterial pneumonia, unspecified
    CA40.1 Viral pneumonia
      CA40.10 Pneumonia due to Adenovirus
      CA40.11 Pneumonia due to Respiratory syncytial virus
      CA40.12 Pneumonia due to parainfluenza virus
      CA40.13 Pneumonia due to Human metapneumovirus
      CA40.1Y Pneumonia due to other specified virus
      CA40.1Z Viral pneumonia, unspecified
    CA40.2 Fungal pneumonia
      CA40.20 Pneumonia due to pneumocystis
      CA40.2Y Other specified fungal pneumonia
      CA40.2Z Fungal pneumonia, unspecified
    CA40.Y Other specified pneumonia
    CA40.Z Pneumonia, organism unspecified
  CA41 Acute bronchiolitis
    CA41.0 Acute bronchiolitis due to respiratory syncytial virus
    CA41.Y Other specified acute bronchiolitis
    CA41.Z Acute bronchiolitis, unspecified
  CA42 Acute bronchitis
    CA42.0 Acute bronchitis due to Streptococcus
    CA42.1 Acute bronchitis due to Rhinovirus
    CA42.2 Acute bronchitis due to Respiratory syncytial virus
    CA42.3 Acute bronchitis due to Parainfluenza virus
    CA42.4 Acute bronchitis due to Haemophilus influenzae
    CA42.5 Acute bronchitis due to Coxsackievirus
    CA42.Y Other specified acute bronchitis
    CA42.Z Acute bronchitis, unspecified
  CA43 Abscess of lung or mediastinum
    CA43.0 Gangrene or necrosis of lung
    CA43.1 Abscess of lung with pneumonia
    CA43.2 Abscess of lung without pneumonia
    CA43.3 Abscess of mediastinum
    CA43.Y Other specified abscess of lung or mediastinum
    CA43.Z Abscess of lung or mediastinum, unspecified
  CA44 Pyothorax
  CA45 Respiratory infections, not elsewhere classified
  CA4Y Other specified lung infections
  CA4Z Lung infections, unspecified
Lung diseases due to external agents
  CA60 Pneumoconiosis
    CA60.0 Pneumoconiosis due to dust containing silica
      CA60.00 Pneumoconiosis due to talc dust
      CA60.0Y Other specified pneumoconiosis due to dust containing silica
      CA60.0Z Pneumoconiosis due to dust containing silica, unspecified
    CA60.1 Coal worker pneumoconiosis
    CA60.2 Pneumoconiosis due to mineral fibres including asbestos
    CA60.3 Pneumoconiosis associated with tuberculosis
    CA60.4 Aluminosis of lung
    CA60.5 Bauxite fibrosis of lung
    CA60.6 Berylliosis
    CA60.7 Graphite fibrosis of lung
    CA60.8 Siderosis
    CA60.9 Stannosis
    CA60.Y Other specified pneumoconiosis
    CA60.Z Pneumoconiosis, unspecified
  Pneumonitis
    CA70 Hypersensitivity pneumonitis due to organic dust
      CA70.0 Farmer lung
      CA70.1 Bagassosis
      CA70.2 Bird fancier lung
      CA70.3 Suberosis
      CA70.4 Malt worker lung
      CA70.5 Mushroom worker lung
      CA70.6 Maple bark stripper lung
      CA70.7 Air conditioner or humidifier lung
      CA70.Y Other specified hypersensitivity pneumonitis due to organic dust
      CA70.Z Hypersensitivity pneumonitis due to organic dust, unspecified
    CA71 Pneumonitis due to solids or liquids
      CA71.0 Pneumonitis due to inhalation of food or vomit
      CA71.1 Pneumonitis due to oils or essences
      CA71.2 Pneumonitis due to aspiration of blood
      CA71.3 Lipoid pneumonitis
      CA71.Y Other specified pneumonitis due to solids or liquids
      CA71.Z Pneumonitis due to solids or liquids, unspecified
    CA72 Mendelson syndrome
    CA7Y Other specified pneumonitis
    CA7Z Pneumonitis, unspecified
  CA80 Airway disease due to specific organic dust
    CA80.0 Byssinosis due to exposure to cotton
    CA80.1 Byssinosis due to exposure to flax
    CA80.2 Byssinosis due to exposure to cannabis
    CA80.Y Other specified airway disease due to specific organic dust
    CA80.Z Airway disease due to specific organic dust, unspecified
  CA81 Respiratory conditions due to inhalation of chemicals, gases, fumes or vapours
    CA81.0 Bronchitis or pneumonitis due to chemicals, gases, fumes or vapours
    CA81.1 Pulmonary oedema due to chemicals, gases, fumes or vapours
    CA81.2 Upper respiratory inflammation due to chemicals, gases, fumes or vapours, not elsewhere classified
    CA81.Y Other specified respiratory conditions due to inhalation of chemicals, gases, fumes or vapours
    CA81.Z Respiratory conditions due to inhalation of chemicals, gases, fumes or vapours, unspecified
  CA82 Respiratory conditions due to other external agents
    CA82.0 Acute pulmonary manifestations due to radiation
    CA82.1 Chronic or other pulmonary manifestations due to radiation
    CA82.2 Acute drug-induced interstitial lung disorders
    CA82.3 Chronic drug-induced interstitial lung disorders
    CA82.4 Aspergillus-induced allergic or hypersensitivity conditions
    CA82.Y Other specified respiratory conditions due to other external agents
    CA82.Z Respiratory conditions due to other external agents, unspecified
  CA8Y Other specified lung diseases due to external agents
  CA8Z Lung diseases due to external agents, unspecified
Respiratory diseases principally affecting the lung interstitium
  CB00 Acute respiratory distress syndrome
  CB01 Pulmonary oedema
  CB02 Pulmonary eosinophilia
    CB02.0 Asthmatic pulmonary eosinophilia
    CB02.1 Idiopathic eosinophilic pneumonitis
      CB02.10 Idiopathic acute eosinophilic pneumonitis
      CB02.11 Idiopathic chronic eosinophilic pneumonitis
      CB02.1Y Other specified idiopathic eosinophilic pneumonitis
      CB02.1Z Idiopathic eosinophilic pneumonitis, unspecified
    CB02.2 Tropical pulmonary eosinophilia
    CB02.Y Other specified pulmonary eosinophilia
    CB02.Z Pulmonary eosinophilia, unspecified
  CB03 Idiopathic interstitial pneumonitis
    CB03.0 Acute interstitial pneumonitis
    CB03.1 Combined pulmonary fibrosis and emphysema syndrome
    CB03.2 Cryptogenic organizing pneumonitis
    CB03.3 Desquamative interstitial pneumonitis
    CB03.4 Idiopathic pulmonary fibrosis
    CB03.5 Lymphoid interstitial pneumonia
    CB03.6 Respiratory bronchiolitis interstitial lung disease
    CB03.Y Other specified idiopathic interstitial pneumonitis
    CB03.Z Idiopathic interstitial pneumonitis, unspecified
  CB04 Primary interstitial lung diseases specific to infancy or childhood
    CB04.0 Diffuse pulmonary developmental disorders
    CB04.1 Pulmonary lymphatic dysplasia syndromes
    CB04.2 Disorders of surfactant metabolism
    CB04.3 Alveolar or peri-alveolar conditions
      CB04.30 Idiopathic pulmonary haemosiderosis
      CB04.31 Pulmonary alveolar proteinosis
      CB04.3Y Other specified alveolar or peri-alveolar conditions
      CB04.3Z Alveolar or peri-alveolar conditions, unspecified
    CB04.4 Pulmonary capillaritis
    CB04.5 Brain-lung-thyroid syndrome
    CB04.6 Chronic pneumonitis of infancy
    CB04.7 Neuroendocrine cell hyperplasia of infancy
    CB04.Y Other specified primary interstitial lung diseases specific to infancy or childhood
    CB04.Z Primary interstitial lung diseases specific to infancy or childhood, unspecified
  CB05 Interstitial lung diseases associated with systemic diseases
    CB05.0 Diffuse alveolar damage
    CB05.1 Interstitial lung diseases associated with connective tissue diseases
    CB05.2 Interstitial lung diseases associated with granulomatous diseases
    CB05.3 Interstitial lung diseases associated with metabolic diseases
    CB05.4 Interstitial lung diseases associated with systemic vasculitides
      CB05.40 Respiratory disorders in Churg-Strauss syndrome
      CB05.41 Respiratory disorders in microscopic polyangiitis
      CB05.4Y Other specified interstitial lung diseases associated with systemic vasculitides
      CB05.4Z Interstitial lung diseases associated with systemic vasculitides, unspecified
    CB05.5 Secondary pulmonary haemosiderosis
    CB05.Y Other specified interstitial lung diseases associated with systemic diseases
    CB05.Z Interstitial lung diseases associated with systemic diseases, unspecified
  CB06 Pulmonary alveolar microlithiasis
  CB07 Lymphangioleiomyomatosis
    CB07.0 Lymphangioleiomyomatosis associated with tuberous sclerosis complex
    CB07.1 Sporadic lymphangioleiomyomatosis
    CB07.Y Other specified lymphangioleiomyomatosis
    CB07.Z Lymphangioleiomyomatosis, unspecified
  CB0Y Other specified respiratory diseases principally affecting the lung interstitium
  CB0Z Respiratory diseases principally affecting the lung interstitium, unspecified
Pleural, diaphragm or mediastinal disorders
  CB20 Pleural plaque
  CB21 Pneumothorax
    CB21.0 Spontaneous tension pneumothorax
    CB21.1 Other spontaneous pneumothorax
    CB21.Y Other specified pneumothorax
    CB21.Z Pneumothorax, unspecified
  CB22 Diseases of mediastinum, not elsewhere classified
    CB22.0 Fibrosing mediastinitis
    CB22.Y Other specified diseases of mediastinum, not elsewhere classified
    CB22.Z Disease of mediastinum, unspecified
  CB23 Disorders of diaphragm
  CB24 Chylous effusion
  CB25 Fibrothorax
  CB26 Haemothorax
  CB27 Pleural effusion
  CB2Y Other specified pleural, diaphragm or mediastinal disorders
  CB2Z Pleural, diaphragm or mediastinal disorders, unspecified
CB40 Certain diseases of the respiratory system
  CB40.0 Ciliary dyskinesia
  CB40.1 Young syndrome
  CB40.2 Pulmonary collapse
  CB40.3 Interstitial emphysema
  CB40.4 Compensatory emphysema
  CB40.Y Other specified diseases of the respiratory system
CB41 Respiratory failure
  CB41.0 Acute respiratory failure
    CB41.00 Acute respiratory failure, Type I
    CB41.01 Acute respiratory failure, Type II
    CB41.0Z Acute respiratory failure, unspecified
  CB41.1 Chronic respiratory failure
    CB41.10 Chronic respiratory failure, Type I
    CB41.11 Chronic respiratory failure, Type II
    CB41.1Z Chronic respiratory failure, unspecified
  CB41.2 Respiratory failure, unspecified as acute or chronic
    CB41.20 Respiratory failure, unspecified, Type I
    CB41.21 Respiratory failure, unspecified, Type II
    CB41.2Z Respiratory failure, unspecified
Postprocedural disorders of the respiratory system
  CB60 Tracheostomy malfunction
  CB61 Chronic pulmonary insufficiency following surgery
  CB62 Postprocedural subglottic stenosis
  CB63 Postprocedural stenosis of the trachea
  CB64 Transfusion related acute lung injury
CB7Z Diseases of the respiratory system, unspecified

13 Diseases of the digestive system:
Diseases or disorders of orofacial complex
  DA00 Disorders of lips
    DA00.0 Cheilitis
    DA00.1 Self-induced lip trauma
    DA00.2 Pigmentary abnormalities of lips
    DA00.3 Lip fissure
    DA00.Y Other specified disorders of lips
    DA00.Z Disorder of lips, unspecified
  DA01 Disorders of oral mucosa
    DA01.0 Disturbances of oral epithelium
      DA01.00 Oral leukoplakia
      DA01.01 Hairy leukoplakia
      DA01.02 Wandering rash of the mouth
      DA01.0Y Other specified disturbances of oral epithelium
      DA01.0Z Disturbances of oral epithelium, unspecified
    DA01.1 Noninfectious erosive or ulcerative disorders of oral mucosa
      DA01.10 Oral aphthae or aphtha-like ulceration
      DA01.11 Oral mucositis
      DA01.12 Chronic ulcerative stomatitis
      DA01.13 Erythema multiforme with oral ulceration
      DA01.14 Drug-induced oral ulcer
      DA01.15 Mouth ulcers
      DA01.1Y Other specified noninfectious erosive or ulcerative disorders of oral mucosa
      DA01.1Z Noninfectious erosive or ulcerative disorders of oral mucosa, unspecified
    DA01.2 Granuloma or granuloma-like lesions of oral mucosa
      DA01.20 Giant cell granuloma, central
      DA01.21 Orofacial granulomatosis
      DA01.2Y Other specified granuloma or granuloma-like lesions of oral mucosa
      DA01.2Z Granuloma or granuloma-like lesions of oral mucosa, unspecified
    DA01.3 Infections of lips or oral mucosa
      DA01.30 Cellulitis or abscess of soft tissues of the mouth
      DA01.3Y Other specified infections of lips or oral mucosa
      DA01.3Z Infections of lips or oral mucosa, unspecified
    DA01.4 Irritative hyperplasia of oral mucosa
      DA01.40 Papillary hyperplasia of oral mucosa
      DA01.41 Denture hyperplasia
      DA01.42 Oral fibroepithelial polyp
      DA01.4Z Irritative hyperplasia of oral mucosa, unspecified
    DA01.Y Other specified disorders of oral mucosa
    DA01.Z Disorder of oral mucosa, unspecified
  DA02 Miscellaneous specified disorders of lips or oral mucosa
    DA02.0 Genetic or developmental disorders involving lips or oral mucosa
    DA02.1 Xerostomia
    DA02.2 Oral submucous fibrosis
    DA02.3 Contact gingivostomatitis
      DA02.30 Allergic contact gingivostomatitis
      DA02.31 Irritant contact gingivostomatitis
  DA03 Diseases of tongue
    DA03.0 Glossitis
    DA03.1 Geographic tongue
    DA03.2 Atrophy of tongue papillae
    DA03.3 Median rhomboid glossitis
    DA03.4 Hypertrophy of tongue papillae
    DA03.5 Macroglossia
    DA03.Y Other specified diseases of tongue
    DA03.Z Diseases of tongue, unspecified
  DA04 Diseases of salivary glands
    DA04.0 Atrophy of salivary gland
    DA04.1 Hypertrophy of salivary gland
    DA04.2 Sialoadenitis
    DA04.3 Abscess of salivary gland
    DA04.4 Sialolithiasis
    DA04.5 Mucocele of salivary gland
    DA04.6 Disturbances of salivary secretion
    DA04.7 Sialophagia
    DA04.8 Sialoschesis
    DA04.Y Other specified diseases of salivary glands
    DA04.Z Diseases of salivary glands, unspecified
  DA05 Cysts of oral or facial-neck region
    DA05.0 Developmental odontogenic cysts
    DA05.1 Developmental nonodontogenic cysts of oral region
    DA05.Y Other specified cysts of oral or facial-neck region
    DA05.Z Cysts of oral or facial-neck region, unspecified
  DA06 Diseases of jaws
    DA06.0 Inflammatory conditions of jaws
    DA06.1 Alveolitis of jaw
    DA06.2 Exostosis of jaw
    DA06.3 Stafne mandibular bone cavity
    DA06.Y Other specified diseases of jaws
    DA06.Z Diseases of jaws, unspecified
  DA07 Disorders of tooth development or eruption
    DA07.0 Fluoride related opacities or lesions
    DA07.1 Nonfluoride enamel opacities
    DA07.3 Disturbances in tooth formation
    DA07.4 Root anomaly
    DA07.5 Cementum dysplasia
    DA07.6 Disturbances in tooth eruption
      DA07.60 Teething syndrome
      DA07.61 Ankylosis of teeth
      DA07.6Y Other specified disturbances in tooth eruption
      DA07.6Z Disturbances in tooth eruption, unspecified
    DA07.7 Embedded teeth
    DA07.8 Impacted teeth
    DA07.Y Other specified disorders of tooth development or eruption
    DA07.Z Disorders of tooth development or eruption, unspecified
  DA08 Diseases of hard tissues of teeth
    DA08.0 Dental caries
    DA08.1 Certain specified diseases of hard tissues of teeth
      DA08.10 Excessive attrition of teeth
      DA08.11 Abrasion of teeth
      DA08.12 Erosion of teeth
      DA08.13 Abfraction
      DA08.14 Pathological resorption of teeth
      DA08.15 Posteruptive colour changes of dental hard tissues
    DA08.2 Chronic dental injuries
    DA08.3 Nontraumatic fracture of tooth
    DA08.4 Deposits on teeth
    DA08.Y Other specified diseases of hard tissues of teeth
    DA08.Z Diseases of hard tissues of teeth, unspecified
  DA09 Diseases of pulp or periapical tissues
    DA09.0 Pulpitis
    DA09.1 Necrosis of pulp
    DA09.2 Pulp abscess
    DA09.3 Phoenix abscess
    DA09.4 Pulp degeneration
    DA09.5 Abnormal hard tissue formation in pulp
    DA09.6 Periapical abscess
      DA09.60 Periapical abscess with facial involvement
      DA09.61 Periapical abscess with sinus
      DA09.62 Periapical abscess without sinus
      DA09.6Y Other specified periapical abscess
      DA09.6Z Periapical abscess, unspecified
    DA09.7 Periapical periodontitis
      DA09.70 Acute apical periodontitis of pulpal origin
      DA09.71 Chronic apical periodontitis
      DA09.7Y Other specified periapical periodontitis
      DA09.7Z Periapical periodontitis, unspecified
    DA09.8 Radicular cyst
    DA09.Y Other specified diseases of pulp or periapical tissues
    DA09.Z Diseases of pulp or periapical tissues, unspecified
  DA0A Certain specified disorders of teeth or supporting structures
    DA0A.0 Exfoliation of teeth due to systemic causes
    DA0A.1 Loss of teeth due to accident, extraction or local periodontal disease
    DA0A.2 Atrophy of edentulous alveolar ridge
    DA0A.3 Retained dental root
    DA0A.Y Other specified disorders of teeth and supporting structures
    DA0A.Z Unspecified disorders of teeth and supporting structures
  DA0B Gingival diseases
    DA0B.0 Allergic gingivitis
    DA0B.1 Catarrhal gingivitis
    DA0B.2 Eruptive gingivitis
    DA0B.3 Atrophic senile gingivitis
    DA0B.4 Acute multiple gingival abscesses
    DA0B.5 Developmental or acquired deformities or conditions of gingiva
    DA0B.6 Pericoronitis
    DA0B.Y Other specified gingival diseases
    DA0B.Z Gingival diseases, unspecified
  DA0C Periodontal disease
    DA0C.0 Acute periodontitis
    DA0C.1 Aggressive periodontitis
    DA0C.2 Periodontosis
    DA0C.3 Necrotising periodontal diseases
      DA0C.30 Necrotising ulcerative periodontitis
      DA0C.31 Noma
      DA0C.3Y Other specified necrotising periodontal diseases
      DA0C.3Z Necrotising periodontal diseases, unspecified
    DA0C.4 Abscess of periodontium
    DA0C.5 Linear gingival erythema
    DA0C.Y Other specified periodontal disease
    DA0C.Z Periodontal disease, unspecified
  DA0D Certain specified disorders of gingiva or edentulous alveolar ridge
    DA0D.0 Gingival recession
    DA0D.1 Gingival enlargement
    DA0D.2 Gingival or edentulous alveolar ridge lesions associated with trauma
    DA0D.3 Hypoplasminogenaemia
    DA0D.4 Cotton-roll gingivitis
    DA0D.5 Gingival ulceration
    DA0D.Y Other specified disorders of gingival or edentulous alveolar ridge
  DA0E Dentofacial anomalies
    DA0E.0 Major anomalies of jaw size
      DA0E.00 Micrognathia
      DA0E.0Y Other specified major anomalies of jaw size
      DA0E.0Z Major anomalies of jaw size, unspecified
    DA0E.1 Anomalies of jaw-cranial base relationship
    DA0E.2 Anomalies of dental arch relationship
    DA0E.3 Anomalies of tooth position
    DA0E.4 Food impaction
    DA0E.5 Malocclusion
      DA0E.50 Class II division 2 malocclusion
      DA0E.51 Angle class I malocclusion
      DA0E.5Y Other specified malocclusion
      DA0E.5Z Malocclusion, unspecified
    DA0E.6 Dentofacial functional abnormalities
    DA0E.7 Dentofacial parafunctional disorders
    DA0E.8 Temporomandibular joint disorders
    DA0E.Y Other specified dentofacial anomalies
    DA0E.Z Dentofacial anomalies, unspecified
  DA0F Sensory disturbances affecting orofacial complex
    DA0F.0 Burning mouth syndrome
    DA0F.Y Other specified sensory disturbances affecting orofacial complex
    DA0F.Z Sensory disturbances affecting orofacial complex, unspecified
  DA0Y Other specified diseases or disorders of orofacial complex
  DA0Z Diseases or disorders of orofacial complex, unspecified
Diseases of oesophagus
  DA20 Acquired anatomical alterations of the oesophagus
    DA20.0 Oesophageal obstruction
    DA20.1 Diverticulum of oesophagus, acquired
    DA20.2 Oesophageal web
    DA20.3 Perforation of oesophagus
      DA20.30 Spontaneous rupture of oesophagus
      DA20.3Y Other specified perforation of oesophagus
      DA20.3Z Perforation of oesophagus, unspecified
    DA20.Y Other specified acquired anatomical alterations of the oesophagus
    DA20.Z Acquired anatomical alterations of the oesophagus, unspecified
  DA21 Motility disorders of oesophagus
    DA21.0 Achalasia
    DA21.1 Motility disorder of cervical or upper oesophagus
    DA21.2 Disorder of oesophageal peristalsis
      DA21.20 Hypertensive peristalsis
      DA21.21 Hypotensive peristalsis
      DA21.22 Spastic peristalsis
      DA21.2Y Other specified disorder of oesophageal peristalsis
      DA21.2Z Disorder of oesophageal peristalsis, unspecified
    DA21.3 Disorder of lower oesophageal sphincter function
    DA21.Y Other specified motility disorders of oesophagus
    DA21.Z Motility disorders of oesophagus, unspecified
  DA22 Gastro-oesophageal reflux disease
    DA22.0 Non-erosive gastro-oesophageal reflux disease
    DA22.1 Erosive gastro-oesophageal reflux disease
    DA22.Z Gastro-oesophageal reflux disease, unspecified
  DA23 Columnar metaplastic epithelium of the oesophagus
    DA23.0 Barrett epithelium
    DA23.1 Dysplasia of Barrett epithelium
    DA23.2 Barrett ulcer
    DA23.Y Other specified columnar metaplastic epithelium of the oesophagus
    DA23.Z Columnar metaplastic epithelium of the oesophagus, unspecified
  DA24 Oesophagitis
    DA24.0 Infectious oesophagitis
      DA24.00 Oesophageal phlegmon
      DA24.0Y Other specified infectious oesophagitis
      DA24.0Z Infectious oesophagitis, unspecified
    DA24.1 Eosinophilic oesophagitis
    DA24.2 Oesophagitis due to external causes
      DA24.20 Chemical oesophagitis
      DA24.21 Drug-induced oesophagitis
      DA24.22 Radiation oesophagitis
      DA24.2Z Oesophagitis due to external causes, unspecified
    DA24.Y Other specified oesophagitis
    DA24.Z Oesophagitis, unspecified
  DA25 Oesophageal ulcer
    DA25.0 Oesophageal erosion
    DA25.1 Infectious oesophageal ulcer
      DA25.10 Bacterial oesophageal ulcer
      DA25.11 Fungal oesophageal ulcer
      DA25.12 Parasitic oesophageal ulcer
      DA25.13 Viral oesophageal ulcer
      DA25.1Y Other specified infectious oesophageal ulcer
      DA25.1Z Infectious oesophageal ulcer, unspecified
    DA25.2 Oesophageal ulcer due to allergic or immunologic disorder
    DA25.3 Oesophageal ulcer due to external causes
      DA25.30 Chemical oesophageal ulcer
      DA25.31 Drug-induced oesophageal ulcer
      DA25.32 Radiation oesophageal ulcer
      DA25.3Y Oesophageal ulcer due to other specified external causes
      DA25.3Z Oesophageal ulcer due to external causes, unspecified
    DA25.Y Other specified oesophageal ulcer
    DA25.Z Oesophageal ulcer, unspecified
  DA26 Vascular disorders of the oesophagus
    DA26.0 Oesophageal varices
      DA26.00 Oesophageal varices with bleeding
      DA26.01 Oesophageal varices without bleeding
      DA26.0Z Oesophageal varices, unspecified
    DA26.1 Angiodysplasia or arteriovenous malformation of oesophagus
    DA26.2 Intramural haemorrhage of oesophagus
    DA26.3 Gastro-oesophageal laceration-haemorrhage syndrome
    DA26.Y Other specified vascular disorders of the oesophagus
    DA26.Z Vascular disorders of the oesophagus, unspecified
  DA2Y Other specified diseases of oesophagus
  DA2Z Diseases of oesophagus, unspecified
Diseases of the stomach or the duodenum
  Diseases of stomach
    DA40 Acquired anatomical alterations of the stomach
      DA40.0 Gastric outlet obstruction
      DA40.1 Gastric fistula, acquired
      DA40.2 Gastric volvulus
      DA40.3 Gastric diverticulum
      DA40.4 Hourglass stricture or stenosis of stomach
      DA40.5 Gastroptosis
      DA40.Y Other specified acquired anatomical alterations of the stomach
      DA40.Z Acquired anatomical alterations of the stomach, unspecified
    DA41 Gastroduodenal motor or secretory disorders
      DA41.0 Abnormal gastric motility
        DA41.00 Gastroparesis
        DA41.0Y Other specified abnormal gastric motility
        DA41.0Z Abnormal gastric motility, unspecified
      DA41.1 Acute dilatation of stomach
      DA41.2 Acid hypersecretion
      DA41.3 Achlorhydria
      DA41.Y Other specified gastroduodenal motor or secretory disorders
      DA41.Z Gastroduodenal motor or secretory disorders, unspecified
    DA42 Gastritis
      DA42.0 Autoimmune gastritis
      DA42.1 Helicobacter pylori induced gastritis
      DA42.2 Eosinophilic gastritis
      DA42.3 Lymphocytic gastritis
      DA42.4 Allergic gastritis
        DA42.40 Allergic gastritis due to IgE-mediated hypersensitivity
        DA42.41 Allergic gastritis due to non-IgE-mediated hypersensitivity
        DA42.4Y Other specified allergic gastritis
        DA42.4Z Allergic gastritis, unspecified
      DA42.5 Gastritis due to duodenogastric reflux
      DA42.6 Menetrier disease
      DA42.7 Gastritis of unknown aetiology with specific endoscopic or pathological features
        DA42.70 Acute superficial gastritis of unknown aetiology
        DA42.71 Chronic superficial gastritis of unknown aetiology
        DA42.72 Acute haemorrhagic gastritis of unknown aetiology
        DA42.73 Chronic atrophic gastritis of unknown aetiology
        DA42.74 Metaplastic gastritis of unknown aetiology
        DA42.75 Granulomatous gastritis of unknown aetiology
        DA42.76 Hypertrophic gastritis of unknown aetiology
        DA42.7Y Other specified gastritis of unknown aetiology with specific endoscopic or pathological features
      DA42.8 Gastritis due to external causes
        DA42.80 Alcoholic gastritis
        DA42.81 Radiation gastritis
        DA42.82 Chemical gastritis
        DA42.83 Drug-induced gastritis
        DA42.8Z Gastritis due to external causes, unspecified
      DA42.9 Gastric phlegmon
      DA42.Y Other specified gastritis
      DA42.Z Gastritis, unspecified
    DA43 Vascular disorders of the stomach
      DA43.0 Gastric varices
      DA43.1 Angiodysplasia of stomach
      DA43.2 Arteriovenous malformation of stomach
      DA43.3 Portal hypertensive gastropathy
      DA43.4 Diffuse vascular ectasia of stomach
      DA43.Y Other specified vascular disorders of the stomach
      DA43.Z Vascular disorders of the stomach, unspecified
    DA44 Gastric polyp
      DA44.0 Hyperplastic polyp of stomach
      DA44.1 Fundic gland polyp of stomach
      DA44.2 Hamartomatous polyp of stomach
      DA44.Y Other specified gastric polyp
      DA44.Z Gastric polyp, unspecified
    DA4Y Other specified diseases of stomach
    DA4Z Diseases of stomach, unspecified
  Diseases of duodenum
    DA50 Acquired anatomical alterations of the duodenum
      DA50.0 Obstruction of duodenum
      DA50.1 Diverticulum of duodenum
      DA50.2 Fistula of duodenum
      DA50.3 Deformity of duodenum, acquired
      DA50.Y Other specified acquired anatomical alterations of the duodenum
      DA50.Z Acquired anatomical alterations of the duodenum, unspecified
    DA51 Duodenitis
      DA51.0 Helicobacter-pylori associated duodenitis
      DA51.1 Eosinophilic duodenitis
      DA51.2 Lymphocytic duodenitis
      DA51.3 Allergic duodenitis
      DA51.4 Duodenitis of unknown aetiology with specific endoscopic or pathologic features
        DA51.40 Acute haemorrhagic duodenitis of unknown aetiology
        DA51.41 Granulomatous duodenitis of unknown aetiology
        DA51.4Z Duodenitis of unknown aetiology with specific endoscopic or pathologic features, unspecified
      DA51.5 Duodenitis due to external causes
        DA51.50 Alcoholic duodenitis
        DA51.51 Drug-induced duodenitis
        DA51.52 Chemical duodenitis
        DA51.53 Radiation duodenitis
        DA51.5Y Duodenitis due to other specified external causes
        DA51.5Z Duodenitis due to external causes, unspecified
      DA51.6 Infectious duodenitis
        DA51.60 Duodenal phlegmon
        DA51.6Y Other specified infectious duodenitis
        DA51.6Z Infectious duodenitis, unspecified
      DA51.Y Other specified duodenitis
      DA51.Z Duodenitis, unspecified
    DA52 Vascular disorders of the duodenum
      DA52.0 Duodenal varices
      DA52.1 Angiodysplasia of duodenum
      DA52.2 Arteriovenous malformation of duodenum
      DA52.Y Other specified vascular disorders of the duodenum
      DA52.Z Vascular disorders of the duodenum, unspecified
    DA53 Duodenal polyp
      DA53.0 Hyperplastic duodenal polyp
      DA53.Y Other specified duodenal polyp
      DA53.Z Duodenal polyp, unspecified
    DA5Y Other specified diseases of duodenum
    DA5Z Diseases of duodenum, unspecified
  Ulcer of stomach or duodenum
    DA60 Gastric ulcer
      DA60.0 Gastric erosion
      DA60.1 Helicobacter pylori associated gastric ulcer
      DA60.2 Helicobacter pylori associated and drug-induced gastric ulcer
      DA60.3 Stress ulcer of stomach
      DA60.4 Eosinophilic gastric ulcer
      DA60.5 Lymphocytic gastric ulcer
      DA60.6 Gastric ulcer due to external causes
        DA60.60 Alcohol-induced gastric ulcer
        DA60.61 Chemical gastric ulcer
        DA60.62 Drug-induced gastric ulcer
        DA60.63 Radiation gastric ulcer
        DA60.6Y Other specified gastric ulcer due to external causes
        DA60.6Z Gastric ulcer due to external causes, unspecified
      DA60.7 Infectious secondary gastric ulcer
      DA60.Y Other specified gastric ulcer
      DA60.Z Gastric ulcer, unspecified
    DA61 Peptic ulcer, site unspecified
    DA62 Anastomotic ulcer
      DA62.0 Anastomotic erosion
      DA62.1 Helicobacter pylori associated anastomotic ulcer
      DA62.2 Drug-induced anastomotic ulcer
      DA62.3 Peptic anastomotic ulcer
      DA62.Y Other specified anastomotic ulcer
      DA62.Z Anastomotic ulcer, unspecified
    DA63 Duodenal ulcer
      DA63.0 Duodenal erosion
      DA63.1 Helicobacter-pylori associated duodenal ulcer
      DA63.2 Helicobacter-pylori associated and drug-induced duodenal ulcer
      DA63.3 Stress ulcer of duodenum
      DA63.4 Eosinophilic duodenal ulcer
      DA63.5 Duodenal ulcer due to external causes
        DA63.50 Drug-induced duodenal ulcer
        DA63.51 Radiation duodenal ulcer
        DA63.52 Chemical duodenal ulcer
        DA63.5Y Duodenal ulcer due to other specified external causes
        DA63.5Z Duodenal ulcer due to external causes, unspecified
      DA63.6 Infectious duodenal ulcer
        DA63.60 Bacterial duodenal ulcer
        DA63.61 Viral duodenal ulcer
        DA63.62 Fungal duodenal ulcer
        DA63.63 Parasitic duodenal ulcer
        DA63.6Z Infectious duodenal ulcer, unspecified
      DA63.Y Other specified duodenal ulcer
      DA63.Z Duodenal ulcer, unspecified
  DA7Z Diseases of the stomach or the duodenum, unspecified
Diseases of small intestine
  DA90 Nonstructural developmental anomalies of small intestine
    DA90.0 Syndromic diarrhoea
    DA90.1 Congenital intestinal transport defect
    DA90.2 Congenital intestinal motility disorders
    DA90.Y Other specified nonstructural developmental anomalies of small intestine
    DA90.Z Nonstructural developmental anomalies of small intestine, unspecified
  DA91 Obstruction of small intestine
    DA91.0 Intussusception of small intestine
    DA91.1 Volvulus of small intestine
    DA91.2 Intestinal adhesions or bands of small intestine with obstruction
    DA91.3 Obstructive ileus of small intestine due to impaction
      DA91.30 Gallstone ileus of small intestine
      DA91.31 Enterolith of small intestine
      DA91.3Y Other specified obstructive ileus of small intestine due to impaction
      DA91.3Z Obstructive ileus of small intestine due to impaction, unspecified
    DA91.Y Other specified obstruction of small intestine
    DA91.Z Obstruction of small intestine, unspecified
  DA92 Other acquired anatomical alterations of small intestine
    DA92.0 Fistula of small intestine
    DA92.1 Pneumatosis intestinalis of small intestine
    DA92.Y Other specified acquired anatomical alterations of small intestine
    DA92.Z Acquired anatomical alterations of small intestine, unspecified
  DA93 Motility disorders of small intestine
    DA93.0 Paralytic ileus
    DA93.Y Other specified motility disorders of small intestine
    DA93.Z Motility disorders of small intestine, unspecified
  DA94 Noninfectious enteritis or ulcer of small intestine
    DA94.0 Primary ulcer of small intestine
      DA94.00 Primary nonspecific ulceration of small intestine
      DA94.01 Chronic non-specific multiple ulcers of small intestine
      DA94.02 Cryptogenic multifocal ulcerous stenosing enteritis
      DA94.0Y Other specified primary ulcer of small intestine
      DA94.0Z Primary ulcer of small intestine, unspecified
    DA94.1 Drug-induced or toxic enteritis of small intestine
    DA94.2 Allergic or dietetic enteritis of small intestine
      DA94.20 IgE mediated allergic enteritis of small intestine
      DA94.21 Eosinophilic enteritis
      DA94.22 Food protein-induced enterocolitis syndrome
      DA94.2Y Other specified allergic or dietetic enteritis of small intestine
      DA94.2Z Allergic or dietetic enteritis of small intestine, unspecified
    DA94.3 Enteritis or ulcer of small intestine due to other external causes
      DA94.30 Enteritis or ulcer of small intestine due to foreign body
      DA94.31 Enteritis or ulcer of small intestine due to radiation
      DA94.32 Enteritis or ulcer of small intestine due to trauma
      DA94.3Z Enteritis or ulcer of small intestine due to other external causes, unspecified
    DA94.Y Other specified noninfectious enteritis or ulcer of small intestine
    DA94.Z Noninfectious enteritis or ulcer of small intestine, unspecified
  DA95 Coeliac disease
  DA96 Intestinal malabsorption or protein-losing enteropathy
    DA96.0 Intestinal malabsorption
      DA96.00 Bacterial overgrowth syndrome
      DA96.01 Tropical sprue
      DA96.02 Malabsorption or intolerance of specific nutrients
      DA96.04 Short bowel syndrome
      DA96.05 Intestinal failure
      DA96.0Y Other specified intestinal malabsorption
      DA96.0Z Intestinal malabsorption, unspecified
    DA96.1 Protein-losing enteropathy
    DA96.Y Other specified intestinal malabsorption or protein-losing enteropathy
    DA96.Z Intestinal malabsorption or protein-losing enteropathy, unspecified
  DA97 Certain vascular disorders of small intestine
    DA97.0 Angiodysplasia of small intestine
    DA97.1 Arteriovenous malformation of small intestine
    DA97.2 Vasculitis of mesenteric arteries
    DA97.3 Varices of small intestine
    DA97.Z Certain vascular disorders of small intestine, unspecified
  DA98 Polyps of small intestine
    DA98.0 Hamartoma of small intestine
    DA98.1 Hyperplastic polyp of small intestine
    DA98.2 Inflammatory fibroid polyp of small intestine
    DA98.3 Lymphoid hyperplasia of small intestine
    DA98.Y Other specified polyps of small intestine
    DA98.Z Polyps of small intestine, unspecified
  DA9Y Other specified diseases of small intestine
  DA9Z Diseases of small intestine, unspecified
Diseases of appendix
  DB10 Appendicitis
    DB10.0 Acute appendicitis
      DB10.00 Acute appendicitis with generalised peritonitis
      DB10.01 Acute appendicitis with localised peritonitis
      DB10.02 Acute appendicitis without localised or generalised peritonitis
    DB10.1 Chronic appendicitis
    DB10.Y Other specified appendicitis
    DB10.Z Appendicitis, unspecified
  DB11 Certain specified diseases of appendix
    DB11.0 Megaloappendix
    DB11.1 Hyperplasia of appendix
    DB11.2 Appendicular concretions
    DB11.3 Diverticulum of appendix, acquired
    DB11.4 Fistula of appendix
    DB11.5 Intussusception of appendix
    DB11.6 Mucocele of appendix
  DB1Y Other specified diseases of appendix
  DB1Z Diseases of appendix, unspecified
Diseases of large intestine
  DB30 Obstruction of large intestine
    DB30.0 Intussusception of the large intestine
    DB30.1 Volvulus of large intestine
    DB30.2 Adhesions of large intestine with obstruction
    DB30.3 Impaction of large intestine
    DB30.4 Stenosis of the rectum
    DB30.Y Other specified obstruction of large intestine
    DB30.Z Obstruction of large intestine, unspecified
  DB31 Other acquired anatomical alterations of large intestine
    DB31.0 Fistula of large intestine
    DB31.1 Pneumatosis intestinalis of large intestine
    DB31.2 Rectal prolapse
    DB31.Y Other specified acquired anatomical alterations of large intestine
    DB31.Z Acquired anatomical alterations of large intestine, unspecified
  DB32 Motility disorders of large intestine
    DB32.0 Pseudo-obstruction of colon
    DB32.1 Slow transit constipation
    DB32.2 Megacolon
      DB32.20 Toxic megacolon
      DB32.2Y Other specified megacolon
      DB32.2Z Megacolon, unspecified
    DB32.3 Acquired hypoganglionosis of large intestine
    DB32.Y Other specified motility disorders of large intestine
    DB32.Z Motility disorders of large intestine, unspecified
  DB33 Certain noninfectious colitis or proctitis
    DB33.0 Primary ulcer of colon
    DB33.1 Microscopic colitis
      DB33.10 Collagenous colitis
      DB33.11 Lymphocytic colitis
      DB33.1Y Other specified microscopic colitis
      DB33.1Z Microscopic colitis, unspecified
    DB33.2 Allergic or dietetic colitis
      DB33.20 Food protein-induced proctitis or colitis of infants
      DB33.2Y Other specified allergic or dietetic colitis
      DB33.2Z Allergic or dietetic colitis, unspecified
    DB33.3 Diversion colitis
    DB33.4 Colitis or proctitis due to external causes
      DB33.40 Chemical colitis or proctitis
      DB33.41 Radiation-induced colitis
      DB33.42 Radiation proctitis
      DB33.43 Drug-induced colitis
      DB33.4Y Other specified colitis or proctitis due to external causes
      DB33.4Z Colitis or proctitis due to external causes, unspecified
    DB33.Y Other specified noninfectious colitis or proctitis
    DB33.Z Noninfectious colitis or proctitis, unspecified
  DB34 Certain vascular disorders of large intestine
    DB34.0 Angiodysplasia of colon
    DB34.1 Arteriovenous malformation of large intestine
    DB34.2 Vasculitis of large intestine
    DB34.3 Varices of large intestine
    DB34.4 Acute haemorrhagic rectal ulcer
    DB34.Y Other specified vascular disorders of large intestine
    DB34.Z Vascular disorders of large intestine, unspecified
  DB35 Polyp of large intestine
    DB35.0 Hyperplastic polyp of large intestine
